RHEA:13973: H(+)-exporting diphosphatase

Enzyme classification: EC 7.1.3.1, H(+)-exporting diphosphatase
Equation: diphosphate + H2O + H(+)(in) = 2 phosphate + 2 H(+)(out)
Left side:
- diphosphate [diphosphate(3−)]: CHEBI:33019; formula HO7P2, charge -3; SMILES O=P([O-])([O-])OP(=O)([O-])O
- H2O [water]: CHEBI:15377; formula H2O, charge 0; SMILES O
- H(+) [hydron] (inside): CHEBI:15378; formula H, charge 1; SMILES [H+]
Right side:
- 2 x phosphate [hydrogenphosphate]: CHEBI:43474; formula HO4P, charge -2; SMILES O=P([O-])([O-])O
- 2 x H(+) [hydron] (outside): CHEBI:15378; formula H, charge 1; SMILES [H+]
Reaction SMILES (left to right): O=P([O-])([O-])OP(=O)([O-])O.[H]O[H].[H+]>>O=P([O-])([O-])O.O=P([O-])([O-])O.[H+].[H+]
Status: approved, transport across a membrane, chemically balanced.
Gene Ontology function: GO:0009678 diphosphate hydrolysis-driven proton transmembrane transporter activity
Cross-references: MetaCyc TRANS-RXN-370

Enzymes curated in Swiss-Prot (35 proteins, 31 organisms):
- Arabidopsis thaliana (Mouse-ear cress): AVP1, Pyrophosphate-energized vacuolar membrane proton pump 1 (P31414; experimental; PMID:20605924); AVPL1, Pyrophosphate-energized membrane proton pump 2 (Q56ZN6; physiological direction left-to-right; curator inference; PMID:10806252); AVPL2, Pyrophosphate-energized membrane proton pump 3 (Q9FWR2)
- Carboxydothermus hydrogenoformans (strain ATCC BAA-161 / DSM 6008 / Z-2901): hppA, K(+)-stimulated pyrophosphate-energized proton pump (Q3AFC6; experimental; PMID:12401795)
- Pyrobaculum aerophilum (strain ATCC 51768 / DSM 7523 / JCM 9630 / CIP 104966 / NBRC 100827 / IM2): hppA, K(+)-insensitive pyrophosphate-energized proton pump (Q8ZWI8; experimental; PMID:10556526)
- Streptomyces coelicolor (strain ATCC BAA-471 / A3(2) / M145): hppA, K(+)-insensitive pyrophosphate-energized proton pump (Q9X913; experimental; PMID:19628678)
- Vigna radiata var. radiata (Mung bean) (Phaseolus aureus): Pyrophosphate-energized vacuolar membrane proton pump (P21616; experimental; PMID:10477275, PMID:22456709)
- Agrobacterium fabrum (strain C58 / ATCC 33970) (Agrobacterium tumefaciens (strain C58)): hppA, K(+)-insensitive pyrophosphate-energized proton pump (Q8UG67; by sequence model)
- Allochromatium vinosum (Chromatium vinosum): hppA, K(+)-insensitive pyrophosphate-energized proton pump (Q8VNU8)
- Anaplasma marginale: hppA, Pyrophosphate-energized proton pump (Q8VRZ1)
- Bradyrhizobium diazoefficiens (strain JCM 10833 / BCRC 13528 / IAM 13628 / NBRC 14792 / USDA 110): hppA, K(+)-insensitive pyrophosphate-energized proton pump (Q89K83; by sequence model)
- Brucella anthropi (strain ATCC 49188 / DSM 6882 / CCUG 24695 / JCM 21032 / LMG 3331 / NBRC 15819 / NCTC 12168 / Alc 37) (Ochrobactrum anthropi): hppA, K(+)-insensitive pyrophosphate-energized proton pump (Q8VRZ2; by sequence model)
- Brucella melitensis biotype 1 (strain ATCC 23456 / CCUG 17765 / NCTC 10094 / 16M): hppA, K(+)-insensitive pyrophosphate-energized proton pump (Q8YGH4; by sequence model)
- Brucella suis biovar 1 (strain 1330): hppA, K(+)-insensitive pyrophosphate-energized proton pump (Q8G1E6; by sequence model)
- Caldanaerobacter subterraneus subsp. tengcongensis (strain DSM 15242 / JCM 11007 / NBRC 100824 / MB4) (Thermoanaerobacter tengcongensis): hppA, K(+)-insensitive pyrophosphate-energized proton pump (Q8RCX1; by sequence model)
- Caulobacter vibrioides (strain ATCC 19089 / CIP 103742 / CB 15) (Caulobacter crescentus): hppA, K(+)-insensitive pyrophosphate-energized proton pump (Q9A8J0; by sequence model)
- Chlorobaculum tepidum (strain ATCC 49652 / DSM 12025 / NBRC 103806 / TLS) (Chlorobium tepidum): hppA, K(+)-insensitive pyrophosphate-energized proton pump (Q8KDT8; by sequence model)
- Chloroflexus aurantiacus (strain ATCC 29366 / DSM 635 / J-10-fl): hppA, K(+)-insensitive pyrophosphate-energized proton pump (Q8VNW3; by sequence model)
- Hordeum vulgare (Barley): Pyrophosphate-energized vacuolar membrane proton pump (Q06572)
- Mesorhizobium japonicum (strain LMG 29417 / CECT 9101 / MAFF 303099) (Mesorhizobium loti (strain MAFF 303099)): hppA, K(+)-insensitive pyrophosphate-energized proton pump (Q983A3; by sequence model)
- Methanosarcina acetivorans (strain ATCC 35395 / DSM 2834 / JCM 12185 / C2A): hppA2, K(+)-insensitive pyrophosphate-energized proton pump (Q8TJA8; by sequence model)
- Methanosarcina mazei (strain ATCC BAA-159 / DSM 3647 / Goe1 / Go1 / JCM 11833 / OCM 88) (Methanosarcina frisia): hppA2, K(+)-insensitive pyrophosphate-energized proton pump (Q8PYZ7; by sequence model)
- Moorella thermoacetica (strain ATCC 39073 / JCM 9320): hppA2, K(+)-insensitive pyrophosphate-energized proton pump 2 (Q2RLE0; by sequence model)
- Mycoplana dimorpha: hppA1, Pyrophosphate-energized proton pump 1 (Q93AR8); hppA2, Pyrophosphate-energized proton pump 2 (Q93AR9)
- Nitrosomonas europaea (strain ATCC 19718 / CIP 103999 / KCTC 2705 / NBRC 14298): hppA, K(+)-insensitive pyrophosphate-energized proton pump (Q82TF3; by sequence model)
- Rhizobium leguminosarum bv. trifolii: hppA1, Pyrophosphate-energized proton pump 1 (Q93AS0); hppA2, Pyrophosphate-energized proton pump 2 (Q93AS1)
- Rhizobium meliloti (strain 1021) (Ensifer meliloti) (Sinorhizobium meliloti): hppA, K(+)-insensitive pyrophosphate-energized proton pump (Q8VRZ3; by sequence model)
- Rhodopseudomonas palustris: hppA, K(+)-insensitive pyrophosphate-energized proton pump (Q8KY01; by sequence model)
- Rhodopseudomonas palustris (strain ATCC BAA-98 / CGA009): hppA, K(+)-insensitive pyrophosphate-energized proton pump (P60363; by sequence model)
- Rhodospirillum rubrum (strain ATCC 11170 / ATH 1.1.1 / DSM 467 / LMG 4362 / NCIMB 8255 / S1): hppA, K(+)-insensitive pyrophosphate-energized proton pump (O68460; by sequence model)
- Streptomyces avermitilis (strain ATCC 31267 / DSM 46492 / JCM 5070 / NBRC 14893 / NCIMB 12804 / NRRL 8165 / MA-4680): hppA, K(+)-insensitive pyrophosphate-energized proton pump (Q82EJ8; by sequence model)
- Xanthomonas campestris pv. campestris (strain ATCC 33913 / DSM 3586 / NCPPB 528 / LMG 568 / P 25): hppA, K(+)-insensitive pyrophosphate-energized proton pump (Q8P5M6; by sequence model)
- Xanthomonas citri pv. citri (strain 306): hppA, K(+)-insensitive pyrophosphate-energized proton pump (Q8PH20; by sequence model)

Literature: PMID:2479537, PMID:16664761, PMID:29691313, PMID:16667022
